Automatic matches of the figure's words to Homo sapiens gene names (unchecked): RBX1, CUL3, CAND1, COPS8, KEAP1

Caption: The cycle of cullin-RING ligase activation. 1, the KEAP1-dependent E3 ubiquitin ligase consisting of KEAP1, CUL3, and RBX1 binds to both the substrate, NRF2, and an E2 ubiquitin-conjugating enzyme. 2, neddylation by Nedd8 (N8) of CUL3 induces a conformational change in the complex such that the ubiquitin-bound E2 is able to transfer the ubiquitin to an acceptor lysine within NRF2. 3, after multiple rounds of ubiquitination, the polyubiquitinated NRF2 becomes a substrate for degradation by the proteasome. In the absence of NRF2, the KEAP1-dependent E3 ubiquitin ligase becomes a target for deneddylation, and thus inactivation, by COP9. 4, the deneddylated CUL3 is then bound by CAND1, which promotes the formation of new E3 ubiquitin ligase complexes, and the cycle of ubiquitination can begin again.
Paper: The Molecular Mechanisms Regulating the KEAP1-NRF2 Pathway. Liam Baird, et al. Mol Cell Biol. 2020 Jul;40(13):e00099-20. PMC7296212, F3
Pathway figure: Cycle of cullin-RING ligase activation
